Curated chemical-gene interactions, Comparative Toxicogenomics Database
Organism: Rattus norvegicus

Effects on cell and tissue processes:
- the compound results in decreased cellular metabolic process, in Cerebral Cortex, Cells, Cultured (PMID 39956257)

Compound: 2-(4-iodo-2,5-dimethoxyphenyl)-N-(2-methoxybenzyl)ethanamine (MeSH C554181)
